Regulon: T-box(Leu) regulon
Species: Clostridium hiranonis DSM 13275
Database: RegPrecise 3
Biological process: Amino acid metabolism
Effector: Leu-tRNA
Regulator family: RF00230
Regulog: T-box(Leu) - Clostridiaceae
Regulator type: RNA regulatory element
Size: 1 genes in 1 operons
Method: comparative genomics reconstruction; positions are relative to the first gene's start codon

Regulated operons:
- leuS. Element: AGACAGTCTGAAGTA... at -285 (score 92.6). Genes: leuS (CLOHIR_01984): Leucyl-tRNA synthetase (EC 6.1.1.4).
